# Lysine regulon

Organism: Clostridium sp. L2-50
Source: RegPrecise 3
Regulator type: RNA regulatory element
Size: 2 genes in 1 operons
Method: comparative genomics reconstruction; positions are relative to the first gene's start codon

Regulated operons:
- dapA-dapB. Element: AATTCAGTAGAGGCG... at -227 (score 104.7). Genes: dapA (CLOL250_00644): Dihydrodipicolinate synthase (EC 4.2.1.52); dapB (CLOL250_00645): Dihydrodipicolinate reductase (EC 1.3.1.26).

Biological process: Lysine biosynthesis
Effector: Lysine
Regulator family: RF00168
Regulog: Lysine - Clostridiaceae
